Kinetic measurements of one enzymatic reaction
Bifidobacterium longum: lacto-N-biosidase (EC 3.2.1.140), lnbX (P0DW93). Source: Lacto-N-biosidase encoded by a novel gene of Bifidobacterium longum subspecies longum shows unique substrate specificity and requires a designated chaperone for its active expression (PMID 23843461).
  forward direction; rate law Michaelis-Menten; recombinant; 25 °C; concentration(unknown compound) 1.8e-09 M, Km(GalNAc-beta1->3GlcNAc-beta-pNP) 0.000186 ± 1e-05 M, kcat/Km(GalNAc-beta1->3GlcNAc-beta-pNP) 2.11e+05 ± 8000 M^-1 s^-1, kcat 39.4 ± 0.6 s^-1

Reaction: H2O + GalNAc-beta1->3GlcNAc-beta-pNP <-> p-Nitrophenol + GalNAc-beta1->3GlcNAc (SABIO-RK)